5 reactions in ModelSEED biochemistry, ordered through shared intermediates.

1. RXN-1901.c (rxn23755): H2O + Carbonyl sulfide => CO2 + H+ + H2S. EC 3.13.1.7
2. unnamed reaction (rxn40760): H2O + Carbonyl sulfide <=> H+ + monothiocarbonate
3. unnamed reaction (rxn40877): monothiocarbonate => CO2 + H2S
4. unnamed reaction (rxn45334): O2 + Carbon disulfide + Reduced flavin <=> H2O + H+ + Flavin + sulfinylidenemethanethione
5. unnamed reaction (rxn47481): H2O + sulfinylidenemethanethione <=> H+ + S + monothiocarbonate

These steps belong to the MetaCyc pathway carbon disulfide oxidation III (metazoa).
Classes: Carbon Disulfide Degradation; Degradation/Utilization/Assimilation-Other; Degradation/Utilization/Assimilation